Nerve Agents
Mammalia, Comparative Toxicogenomics Database, MeSH D000067397

Interactions in context:
- BCHE protein results in decreased susceptibility to Nerve Agents (PMID 27551784)
